Pathway figure: A brief survey of mRNA surveillance
Paper: A brief survey of mRNA surveillance. Ambro van Hoof, et al. Trends Biochem Sci. ;36(11):585-592. PMC3205232, Figure 1
Possible Homo sapiens genes, matched automatically to the figure's text: RAI1, NUDT16, DCP2, DCPS

Caption: The 5' end of all RNA polymerase II transcripts is modified with a 7mGpppN cap. The required enzymes of the synthesis pathway are depicted in green. Either the fully formed cap or its precursors can be removed by various decapping enzymes (red). Alternatively, after the bulk of the transcript is degraded by an exonuclease, the residual 7mGpppN cap structure can be degraded by the scavenging decapping enzyme (DcpS). For comparison, the bacterial RNA pyrophosphatase RppH (blue) is included.
